Curated chemical-gene interactions, Comparative Toxicogenomics Database
Organism: Mus musculus

Interactions in context:
- Acetaminophen affects the reaction [SLC13A1 protein affects the abundance of the compound] (PMID 16729303)
- SLC4A1 protein mutant form results in increased transport of the compound (PMID 18480299)
- SLC4A1 protein results in increased transport of the compound (PMID 18480299)

Compound: Sulfates (MeSH D013431)
